SMC3 (SGD:S000003610)
Organism: Saccharomyces cerevisiae S288C
Type: Gene Ontology causal activity model

Annotated activities:
- SMC3 acts in replication-born double-strand break repair via sister chromatid exchange [mutant phenotype: PMID 16888651]
- SMC3 acts in synaptonemal complex assembly [mutant phenotype: PMID 10412984]
- SMC3 acts in mitotic sister chromatid cohesion [genetic interaction: PMID 9335333]
- SMC3 acts in reciprocal meiotic recombination [mutant phenotype: PMID 10412984]
- SMC3 acts in meiotic sister chromatid cohesion [mutant phenotype: PMID 10412984]
- SMC3 has protein kinase binding; input CDC5; input mitotic cohesin complex; part of G2/M transition of mitotic cell cycle [physical interaction: PMID 27325700]
Other statements:
- SMC3 (contributes to ATP hydrolysis activity (input SMC1; input MCD1)) [direct assay: PMID 17055978]
- SMC3 (located in nucleus) [direct assay: PMID 15282802]
- SMC3 (part of mitotic cohesin complex) [direct assay: PMID 9990856]